hsa-miR-4693-3p
Homo sapiens, miRTarBase

Content: experimentally tested microRNA to target interactions; genes are those of the organism named

Weak evidence from HITS-CLIP, PMID 19536157 (2):
- MRO (maestro)
- SAMD5 (sterile alpha motif domain containing 5)

Weak evidence from HITS-CLIP, PMID 23313552 (4):
POPDC1, FLOT2, OTUD5, OLA1

Weak evidence from HITS-CLIP, PMID 23824327 (2):
- B3GALT5 (beta-1,3-galactosyltransferase 5)
- DAB2 (DAB adaptor protein 2)

Weak evidence from HITS-CLIP, PMID 27418678 (3):
- NKAIN1 (sodium/potassium transporting ATPase interacting 1)
- ZC3H12C (zinc finger CCCH-type containing 12C)
- WNT2B (Wnt family member 2B)

Weak evidence from PAR-CLIP, PMID 20371350 (12):
BLTP3A, CCDC88C, CDCP1, CHMP4B, CSF1, DCUN1D3, PEDS1, PEDS1-UBE2V1, POLDIP2, PPFIA4, SLC35G1, UBE2V1

Weak evidence from PAR-CLIP, PMID 21572407 (10):
TMCC1 HMGXB4 APIP MAPK1IP1L CHIC1 TMEM245 HDDC2 ZNF526 LHFPL5 SPARC

Weak evidence from PAR-CLIP, PMID 22012620 (3):
BMP2K FZD5 SNX24

Weak evidence from PAR-CLIP, PMID 22100165 (8):
GTPBP4, KLHL32, PLCG1, SEMA4F, SSH2, TEX261, TLCD5, ZNF99

Weak evidence from PAR-CLIP, PMID 22291592 (2):
- KREMEN1 (kringle containing transmembrane protein 1)
- VRK1 (VRK serine/threonine kinase 1)

Weak evidence from PAR-CLIP, PMID 23446348 (4):
SCO1 LIX1L BNIP2 ZNF805

Weak evidence from PAR-CLIP, PMID 23592263 (33):
- POLD3 (DNA polymerase delta 3, accessory subunit)
- ARF1 (ARF GTPase 1)
- TDG (thymine DNA glycosylase)
- VPS36 (vacuolar protein sorting 36 homolog)
- MLLT1 (MLLT1 super elongation complex subunit)
- CALR (calreticulin)
- HNRNPUL1 (heterogeneous nuclear ribonucleoprotein U like 1)
- SLC19A3 (solute carrier family 19 member 3)
- SKI (SKI proto-oncogene)
- SYT2 (synaptotagmin 2)
- ZNF148 (zinc finger protein 148)
- NUCB2 (nucleobindin 2)
- UBE2G1 (ubiquitin conjugating enzyme E2 G1)
- FBXO40 (F-box protein 40)
- BTG2 (BTG anti-proliferation factor 2)
- RAB5B (RAB5B, member RAS oncogene family)
- RECK (reversion inducing cysteine rich protein with kazal motifs)
- MYBL1 (MYB proto-oncogene like 1)
- AR (androgen receptor)
- ADRB1 (adrenoceptor beta 1)
- ZMAT5 (zinc finger matrin-type 5)
- SREBF2 (sterol regulatory element binding transcription factor 2)
- CENPN (centromere protein N)
- ABHD4 (abhydrolase domain containing 4, N-acyl phospholipase B)
- TMPRSS5 (transmembrane serine protease 5)
- ZFYVE27 (zinc finger FYVE-type containing 27)
- PFKFB2 (6-phosphofructo-2-kinase/fructose-2,6-biphosphatase 2)
- MXRA8 (matrix remodeling associated 8)
- NCBP3 (nuclear cap binding subunit 3)
- ARHGEF4 (Rho guanine nucleotide exchange factor 4)
- DPM2 (dolichyl-phosphate mannosyltransferase subunit 2, regulatory)
- ATP6V1B2 (ATPase H+ transporting V1 subunit B2)
- CCNF (cyclin F)

Weak evidence from PAR-CLIP, PMID 24398324 (4):
TXNIP, USF3, SLC29A2, GXYLT2

Weak evidence from PAR-CLIP, PMID 26701625 (13):
CALM3 CBL CCT7 CDC37 FOSL1 KDM2A KHSRP KRT80 MYH14 NKD1 PTPA RALBP1 TFAP4

Weak evidence from PAR-CLIP, PMID 27292025 (8):
MYBL2 PCBD1 SAMD12 ZNF347 TMEM184B LMBR1 CDK6 SYNPO
